Tropane, piperidine and pyridine alkaloid biosynthesis in Staphylococcus aureus
Subsystem of Staphylococcus aureus N315 (BioModels MODEL2007150001), a genome-scale metabolic model of Staphylococcus aureus. It holds 3 reactions and 4 genes.
The model assigns no subsystems; reactions are grouped by the KEGG pathway of their KEGG reaction, so a group may be only a fragment of its pathway.

reaction | equation | compartment | EC | gene rule | PMID
R00694: L-Phenylalanine:2-oxoglutarate aminotransferase | L-Phenylalanine + 2-Oxoglutarate <-> Phenylpyruvate + L-Glutamate | cytosol | 2.6.1.1, 2.6.1.5, 2.6.1.9, 2.6.1.57 | SA0679 or SA2469 | -
R06728: carboxylesterase | Cocaine + H2O <-> Ecgonine methyl ester + Benzoate | cytosol | 3.1.1.1, 3.1.1.84 | SA0416 or SA0734 | -
R00462: L-Lysine carboxy-lyase | L-Lysine <-> Cadaverine + CO2 | cytosol | 4.1.1.18 | - | -

Genes: SA0679, SA2469, SA0416, SA0734